Pathway: Phospholipid metabolism
Organism: Drosophila melanogaster (Fruit fly)

Class: Phospholipid metabolism

Member: Tafazzin, gene Taz, UniProt Q9V6G5, EC 2.3.1.-
  1'-[1,2-diacyl-sn-glycero-3-phospho],3'-[1-acyl-sn-glycero-3-phospho]-glycerol + a 1,2-diacyl-sn-glycero-3-phosphocholine <=> a cardiolipin + a 1-acyl-sn-glycero-3-phosphocholine [RHEA:33731] PMID:19416660, PMID:19700766, PMID:22941046, PMID:17082194
  1'-[1,2-diacyl-sn-glycero-3-phospho],3'-[1-acyl-sn-glycero-3-phospho]-glycerol + a 1,2-diacyl-sn-glycero-3-phosphocholine <=> a cardiolipin + a 1-acyl-sn-glycero-3-phosphocholine [RHEA:33731] PMID:19700766
  1'-[1,2-diacyl-sn-glycero-3-phospho],3'-[1-acyl-sn-glycero-3-phospho]-glycerol + a 1,2-diacyl-sn-glycero-3-phosphocholine <=> a cardiolipin + a 1-acyl-sn-glycero-3-phosphocholine [RHEA:33731] PMID:19700766
  1'-[1,2-di-(9Z,12Z-octadecadienoyl)-sn-glycero-3-phospho]-3'-[1-(9Z,12Z-octadecadienoyl)-sn-glycero-3-phospho]-glycerol + 1-hexadecanoyl-2-(9Z,12Z-octadecadienoyl)-sn-glycero-3-phosphocholine <=> 1',3'-bis-[1,2-di-(9Z,12Z-octadecadienoyl)-sn-glycero-3-phospho]-glycerol + 1-hexadecanoyl-sn-glycero-3-phosphocholine [RHEA:43796] PMID:19416660, PMID:17082194
  1'-[1,2-di-(9Z,12Z-octadecadienoyl)-sn-glycero-3-phospho]-3'-[2-(9Z,12Z-octadecadienoyl)-sn-glycero-3-phospho]-glycerol + 1-hexadecanoyl-2-(9Z,12Z-octadecadienoyl)-sn-glycero-3-phosphocholine <=> 1',3'-bis-[1,2-di-(9Z,12Z-octadecadienoyl)-sn-glycero-3-phospho]-glycerol + 1-hexadecanoyl-sn-glycero-3-phosphocholine [RHEA:43800] PMID:19416660, PMID:17082194
  1,2-di-(9Z,12Z-octadecadienoyl)-sn-glycero-3-phosphocholine + 1'-[1,2-di-(9Z,12Z-octadecadienoyl)-sn-glycero-3-phospho]-3'-[1-(9Z,12Z-octadecadienoyl)-sn-glycero-3-phospho]-glycerol <=> 1-(9Z,12Z)-octadecadienoyl-sn-glycero-3-phosphocholine + 1',3'-bis-[1,2-di-(9Z,12Z-octadecadienoyl)-sn-glycero-3-phospho]-glycerol [RHEA:67456] PMID:22941046
  1-tetradecanoyl-sn-glycero-3-phosphocholine + 1',3'-bis-[1,2-di-(9Z,12Z-octadecadienoyl)-sn-glycero-3-phospho]-glycerol <=> 1-tetradecanoyl-2-(9Z,12Z-octadecadienoyl)-sn-glycero-3-phosphocholine + 1'-[1,2-di-(9Z,12Z-octadecadienoyl)-sn-glycero-3-phospho]-3'-[1-(9Z,12Z-octadecadienoyl)-sn-glycero-3-phospho]-glycerol [RHEA:67488] PMID:22941046
  1',3'-bis[1,2-di-(9Z-octadecenoyl)-sn-glycero-3-phospho]-glycerol + 1-nonadecanoyl-sn-glycero-3-phosphocholine <=> 1-nonadecanoyl-2-(9Z-octadecenoyl)-sn-glycero-3-phosphocholine + 1'-[1,2-di-(9Z-octadecenoyl)-sn-glycero-3-phospho]-3'-[1-(9Z-octadecenoyl)-sn-glycero-3-phospho]-glycerol [RHEA:67520] PMID:22941046
  a 1,2-diacyl-sn-glycero-3-phospho-(1'-sn-glycerol) + a 1-acyl-sn-glycero-3-phosphocholine <=> 1-acyl-sn-glycero-3-phospho-(1'-sn-glycerol) + a 1,2-diacyl-sn-glycero-3-phosphocholine [RHEA:67676] PMID:19416660, PMID:22941046
  1-hexadecanoyl-2-(9Z,12Z-octadecadienoyl)-sn-glycero-3-phospho-(1'-sn-glycerol) + 1-hexadecanoyl-sn-glycero-3-phosphocholine <=> 1-hexadecanoyl-sn-glycero-3-phospho-(1'-sn-glycerol) + 1-hexadecanoyl-2-(9Z,12Z-octadecadienoyl)-sn-glycero-3-phosphocholine [RHEA:43828] PMID:19416660
  1-nonadecanoyl-sn-glycero-3-phosphocholine + 1,2-di-(9Z-octadecenoyl)-sn-glycero-3-phospho-(1'-sn-glycerol) <=> 1-nonadecanoyl-2-(9Z-octadecenoyl)-sn-glycero-3-phosphocholine + 1-(9Z-octadecenoyl)-sn-glycero-3-phospho-(1'-sn-glycerol) [RHEA:67516] PMID:22941046
  a 1,2-diacyl-sn-glycero-3-phosphate + a 1-acyl-sn-glycero-3-phosphocholine <=> a 1-acyl-sn-glycero-3-phosphate + a 1,2-diacyl-sn-glycero-3-phosphocholine [RHEA:67672] PMID:17082194, PMID:19416660
  1-hexadecanoyl-2-(9Z,12Z-octadecadienoyl)-sn-glycero-3-phosphate + 1-hexadecanoyl-sn-glycero-3-phosphocholine <=> 1-hexadecanoyl-2-(9Z,12Z-octadecadienoyl)-sn-glycero-3-phosphocholine + 1-hexadecanoyl-sn-glycero-3-phosphate [RHEA:43824] PMID:19416660
  1-hexadecanoyl-2-(9Z,12Z-octadecadienoyl)-sn-glycero-3-phosphocholine + 1-(9Z-octadecenoyl)-sn-glycero-3-phosphate <=> 1-(9Z)-octadecenoyl-2-(9Z,12Z)-octadecadienoyl-sn-glycero-3-phosphate + 1-hexadecanoyl-sn-glycero-3-phosphocholine [RHEA:65036] PMID:17082194
  a 1-acyl-sn-glycero-3-phosphocholine + a 1,2-diacyl-sn-glycero-3-phosphoethanolamine <=> a 1-acyl-sn-glycero-3-phosphoethanolamine + a 1,2-diacyl-sn-glycero-3-phosphocholine [RHEA:67668] PMID:17082194, PMID:19416660, PMID:22941046
  1-hexadecanoyl-2-(9Z,12Z-octadecadienoyl)-sn-glycero-3-phosphoethanolamine + 1-hexadecanoyl-sn-glycero-3-phosphocholine <=> 1-hexadecanoyl-2-(9Z,12Z-octadecadienoyl)-sn-glycero-3-phosphocholine + 1-hexadecanoyl-sn-glycero-3-phosphoethanolamine [RHEA:43820] PMID:17082194, PMID:19416660
  1,2-di-(9Z,12Z-octadecadienoyl)-sn-glycero-3-phosphoethanolamine + 1-tetradecanoyl-sn-glycero-3-phosphocholine <=> 1-(9Z,12Z-octadecadienoyl)-sn-glycero-3-phosphoethanolamine + 1-tetradecanoyl-2-(9Z,12Z-octadecadienoyl)-sn-glycero-3-phosphocholine [RHEA:67584] PMID:22941046
  1'-[1,2-diacyl-sn-glycero-3-phospho],3'-[1-acyl-sn-glycero-3-phospho]-glycerol + a 1,2-diacyl-sn-glycero-3-phosphoethanolamine <=> a cardiolipin + a 1-acyl-sn-glycero-3-phosphoethanolamine [RHEA:35843] PMID:17082194
  1-hexadecanoyl-2-(9Z,12Z-octadecadienoyl)-sn-glycero-3-phosphoethanolamine + 1'-[1,2-di-(9Z,12Z-octadecadienoyl)-sn-glycero-3-phospho]-3'-[1-(9Z,12Z-octadecadienoyl)-sn-glycero-3-phospho]-glycerol <=> 1',3'-bis-[1,2-di-(9Z,12Z-octadecadienoyl)-sn-glycero-3-phospho]-glycerol + 1-hexadecanoyl-sn-glycero-3-phosphoethanolamine [RHEA:65040] PMID:17082194
  1'-[1-(9Z,12Z-octadecadienoyl)-2-(9Z-octadecenoyl)-sn-glycero-3-phospho]-3'-[1-(9Z,12Z-octadecadienoyl)-sn-glycero-3-phospho]-glycerol + 1',3'-bis-[1,2-di-(9Z,12Z-octadecadienoyl)-sn-glycero-3-phospho]-glycerol <=> 1'-[1,2-di-(9Z,12Z-octadecadienoyl)-sn-glycero-3-phospho]-3'-[1-(9Z,12Z-octadecadienoyl)-2-(9Z-octadecenoyl)-sn-glycero-3-phospho]-glycerol + 1'-[1,2-di-(9Z,12Z-octadecadienoyl)-sn-glycero-3-phospho]-3'-[1-(9Z,12Z-octadecadienoyl)-sn-glycero-3-phospho]-glycerol [RHEA:43804] PMID:19416660
  1,2-di-(9Z-hexadecenoyl)-sn-glycero-3-phosphocholine + 1-hexadecanoyl-sn-glycero-3-phosphocholine <=> 1-hexadecanoyl-2-(9Z-hexadecenoyl)-sn-glycero-3-phosphocholine + 1-(9Z-hexadecenoyl)-sn-glycero-3-phosphocholine [RHEA:43808] PMID:19416660
  1,2-dioctadecanoyl-sn-glycero-3-phosphocholine + 1-hexadecanoyl-sn-glycero-3-phosphocholine <=> 1-hexadecanoyl-2-octadecanoyl-sn-glycero-3-phosphocholine + 1-octadecanoyl-sn-glycero-3-phosphocholine [RHEA:43812] PMID:19416660
  1,2-di-(9Z-octadecenoyl)-sn-glycero-3-phosphocholine + 1-hexadecanoyl-sn-glycero-3-phosphocholine <=> 1-hexadecanoyl-2-(9Z-octadecenoyl)-sn-glycero-3-phosphocholine + 1-(9Z-octadecenoyl)-sn-glycero-3-phosphocholine [RHEA:43816] PMID:19416660
  1,2-di-(9Z,12Z-octadecadienoyl)-sn-glycero-3-phosphocholine + 1-(9Z-octadecenoyl)-sn-glycero-3-phosphocholine <=> 1-(9Z)-octadecenoyl-2-(9Z,12Z)-octadecadienoyl-sn-glycero-3-phosphocholine + 1-(9Z,12Z)-octadecadienoyl-sn-glycero-3-phosphocholine [RHEA:67432] PMID:22941046
  1,2-di-(9Z,12Z,15Z-octadecatrienoyl)-sn-glycero-3-phosphocholine + 1-tetradecanoyl-sn-glycero-3-phosphocholine <=> 1-tetradecanoyl-2-(9Z,12Z,15Z-octadecatrienoyl)-sn-glycero-3-phosphocholine + 1-(9Z,12Z,15Z-octadecatrienoyl)-sn-glycero-3-phosphocholine [RHEA:67500] PMID:22941046
  1-nonadecanoyl-sn-glycero-3-phosphocholine + 1-octadecanoyl-2-(9Z-octadecenoyl)-sn-glycero-3-phosphocholine <=> 1-nonadecanoyl-2-(9Z-octadecenoyl)-sn-glycero-3-phosphocholine + 1-octadecanoyl-sn-glycero-3-phosphocholine [RHEA:67504] PMID:22941046
  1-(9Z)-octadecenoyl-2-octadecanoyl-sn-glycero-3-phosphocholine + 1-nonadecanoyl-sn-glycero-3-phosphocholine <=> 2-octadecanoyl-sn-glycero-3-phosphocholine + 1-nonadecanoyl-2-(9Z-octadecenoyl)-sn-glycero-3-phosphocholine [RHEA:67508] PMID:22941046
  Location: Mitochondrion outer membrane; Peripheral membrane protein; Intermembrane side. Mitochondrion inner membrane; Peripheral membrane protein; Intermembrane side. Mitochondrion. [Isoform A]: Mitochondrion membrane. [Isoform B]: Mitochondrion membrane. Golgi apparatus membrane. Endoplasmic reticulum membrane. [Isoform C]: Mitochondrion membrane
  Evidence for the pathway: curator inference (PMID:17082194, PMID:19416660, PMID:19700766, PMID:22941046)
